A working model of the function of ephrin-B–RGS pathway
Regulation of neural progenitor cell state by ephrin-B. Runxiang Qiu, et al. J Cell Biol. 2008 Jun 16;181(6):973-983. PMC2426945, Figure 7

A working model of the function of ephrin-B–RGS pathway. Our results indicate that the RGS-mediated ephrin-B reverse signaling pathway is required for the maintenance of neural progenitor cells. As the RGS domain acts as an inhibitor of Gα subunit signaling, our data suggest that Gα subunit may function as an activator of progenitor differentiation. Future studies are required to investigate this potential role of Gα subunit. In addition, whether and how EphB functions in the activation of ephrin-B–RGS pathway in neural progenitor cells will also need to be further studied.

Automatic matches of the figure's words to Homo sapiens gene names (unchecked): GNB3, GNB1, GNB2, GNB5, GNB4
